Guanadrel Sulfate Drug Metabolism Pathway (SMP0145437)

Organism: Homo sapiens
Category: Metabolite Pathway / Metabolic

Description
Gadoversetamide is a drug that is not metabolized by the human body as determined by current research and biotransformer analysis. Gadoversetamide passes through the liver and is then excreted from the body mainly through the kidney.

Proteins
Solute carrier organic anion transporter family member 1B1 (SLCO1B1, Q9Y6L6)

Compounds and other labels in the diagram
Gadoversetamide; Guanadrel Sulfate; Liver

References
PMID 29126136, PMID 10358072, PMID 10601278, PMID 10644574